Curated chemical-gene interactions, Comparative Toxicogenomics Database
Organism: Mus musculus

Interactions in context:
- the compound inhibits the reaction [Carbon Disulfide results in decreased expression of ATG5 mRNA] (PMID 31369747)
- the compound inhibits the reaction [Carbon Disulfide results in decreased expression of BECN1 mRNA] (PMID 31369747)
- the compound inhibits the reaction [Carbon Disulfide results in decreased expression of BECN1 protein] (PMID 31369747)
- the compound inhibits the reaction [Carbon Disulfide results in decreased expression of MAP1LC3B mRNA] (PMID 31369747)
- the compound inhibits the reaction [Carbon Disulfide results in decreased expression of MAP1LC3B protein] (PMID 31369747)
- the compound inhibits the reaction [Carbon Disulfide results in increased expression of SQSTM1 mRNA] (PMID 31369747)
- the compound inhibits the reaction [Carbon Disulfide results in increased expression of SQSTM1 protein] (PMID 31369747)

Effects on cell and tissue processes:
- the compound inhibits the reaction [Carbon Disulfide results in decreased embryo implantation], in Uterus (PMID 31369747)
- the compound results in increased positive regulation of autophagosome assembly, in Endometrium (PMID 31369747)

Compound: N-carbamylglutamate (MeSH C006895)
